Isolation and Establishment of a Highly Proliferative, Cancer Stem Cell-Like, and Naturally Immortalized Triple-Negative Breast Cancer Cell Line, KAIMRC2
Isolation and Establishment of a Highly Proliferative, Cancer Stem Cell-Like, and Naturally Immortalized Triple-Negative Breast Cancer Cell Line, KAIMRC2. Rizwan Ali, et al. Cells. 2021 Jun;10(6):1303. PMC8225085, F4

Gene Expression Analysis of breast cancer KAIMRC2 cell line. (a) Relative up- or downregulation of key genes of KAIMRC2 cells is presented. Each column represents a single gene and represents data from duplicates. (b,c) Segregation of the identified genes into up- and downregulated genes. The web-based freely available pathway analysis tool, Reactome Pathway database (reactome.org), was used to identify the pathways affected by these genes.

Text mining of the figure suggests these Homo sapiens genes: ABCB1, ABCG2, ADAM23, BCL2, BRCA1, BRCA2, CCNA1, CCND2, CCNE1, CDK2, CSF1, CST6, CTSD, EGFR, GATA3, HIC1, ID1, IGFBP3, JUN, KRT18, KRT19, MGMT, MLH1, MMP2, MMP9, MYC, NME1, NR3C1, PYCARD, RARB, RASSF1, SERPINE1, SFN, TFF3, CLOCK, CHAD
